Pathway figure: Scheme of the mechanisms in the protective effect of nerolidol on LPS-induced ALI
Paper: Nerolidol Suppresses the Inflammatory Response during Lipopolysaccharide-Induced Acute Lung Injury via the Modulation of Antioxidant Enzymes and the AMPK/Nrf-2/HO-1 Pathway. Yung-Lun Ni, et al. Oxid Med Cell Longev. 2019;2019:9605980. PMC6885193, Figure 8
Possible Mus musculus genes, matched automatically to the figure's text: Nfe2l2, Cat, Hc
